Organism: Homo sapiens

Complexes listed under this subunit:
1. [this subunit], VEGFC [PDB; PDB:4bsk]
2. [this subunit]_KDR: [this subunit], KDR [CellChatDB]
3. VEcad-VEGFR complex: CDH5, [this subunit], KDR [CORUM; PMID 25800053]
4. NRP2-VEGFR3 complex: NRP2, [this subunit] [CORUM, Compleat; PMID 16816121]

Subunit: FLT4